Automatic matches of the figure's words to Caenorhabditis elegans gene names (unchecked): sos-1, pdk-1, mek-1, mek-2
Automatic matches of the figure's words to Homo sapiens gene names (unchecked): SOS1, NRAS, KRAS, HRAS, SHOC1, SHOC2, PPIC, SPRED1, MDM2, BRAF, PDK1, PTEN
Automatic matches of the figure's words to Mus musculus gene names (unchecked): Sos1, Nras, Kras, Hras, Shoc1, Shoc2, Ppic, Spred1, Mdm2, Braf, Pdk1, Pten, Rictor

Caption: Diagram showing the PIK3/AKT/MAPK signalling pathway (see text for explanation): AKT, AK (Akr mouse) strain transforming; BRAF, B-raf (rapidly accelerated fibrosarcoma); CRAF, C-raf (rapidly accelerated fibrosarcoma); CREB, cAMP response element-binding protein; 4EBP1, Eukaryotic translation initiation factor 4E-binding protein 1; ERK1, extracellular signal regulated kinase 1; ERK2, extracellular signal regulated kinase 2; GSK3, glycogen synthase kinase 3; HRAS, Harvey rat sarcoma viral (Vras) oncogene homolog; HRAS-GTP, Harvey rat sarcoma viral (V-ras) oncogene homolog glucose triphosphate; KRAS, Kirsten rat sarcoma viral (V-ras) oncogene homolog; KRAS-GTP, Kirsten rat sarcoma viral (V-ras) oncogene homolog glucose triphosphate; GF, growth factor; MAP2K1, mitogen activated protein 2 kinase 1; MAP2K2, mitogen activated protein 2 kinase 2; MDM2, mouse double minute 2 homolog; MEK1, MAPK-extracellular kinase 1; MEK2, MAPK-extracellular kinase 2; mTORC1, mammalian target of rapamycin complex-1; mTORC2, mammalian target of rapamycin complex-2; NFkb, nuclear factor kappa-light-chain-enhancer of activated B cells; NRAS, Neuroblastoma rat sarcoma viral (V-ras) oncogene homolog; NRAS-GTP, Neuroblastoma rat sarcoma viral (V-ras) oncogene homolog glucose triphosphate; p70S6K, protein 70 serine/threonine 6 kinase; p120-GAP, p120-GTPase activating protein; PDK1, Phosphoinositide dependent kinase 1; PIK3, phosphatidylinositol-3-kinase; PIK3CA, phosphatidylinositol- 3-kinase catalytic a subunit; PIK3R, phosphatidylinositol-3-kinase regulatory subunit; PIP2, phosphatidylinositol bi-phosphate; PIP3, phosphatidylinositol tri-phosphate; PP1C, protein phosphatase 1 catalytic subunit C; PTEN, phosphatase and tensin homolog; RAF, rapidly accelerated fibrosarcoma protein; Raptor, regulatory associated protein of mTOR; RAS-GTP, rat sarcoma viral (V-ras) oncogene homolog glucose triphosphate; RASA1, rat sarcoma viral (V-ras) oncogene homolog GTPase activating protein 1; Rictor, rapamycin insensitive companion of mTOR; RTK, tyrosine kinase receptor; SHOC1, suppressor of C. elegans homolog 1 protein; SHOC2, suppressor of C. elegans homolog 2 protein; SOS1, son of Sevenless 1 homolog; SPRED, Sprouty-related EVH1 domain-containing protein 1 (from Ruggieri et al., 2015 , adapted and modified).
Paper: Childhood neurofibromatosis type 2 (NF2) and related disorders: from bench to bedside and biologically targeted therapies. M. Ruggieri, et al. Acta Otorhinolaryngol Ital. 2016 Oct;36(5):345-367. PMC5225790, F11
Pathway figure: Childhood neurofibromatosis type 2 (NF2) and related disorders: from bench to bedside and biologically targeted therapies
